# TM1030 regulon

Organism: Thermotoga neapolitana DSM 4359
Source: RegPrecise 3
Regulator type: Transcription factor
Regulation mode: repressor
Size: 4 genes in 1 operons
Method: comparative genomics reconstruction; positions are relative to the first gene's start codon

Regulated operons:
- CTN_1539-TM1028-TM1029-TM1030. Site: GATTGACTCATTAGTCAATT at -63 (score 5.9). Genes: CTN_1539: ABC transporter related precursor; TM1028 (CTN_1538): Predicted ABC transport system, ATP-binding protein; TM1029 (CTN_1537): Predicted ABC transport system, permease protein; TM1030 (CTN_1536): Predicted multidrug resistance transcription regulator, TetR family.

Biological process: Multidrug resistance
Regulator family: TetR
Regulator locus tag: CTN_1536
Regulog: TM1030 - Thermotogales
